TAF11L4 (Homo sapiens): relations recorded in Comparative Toxicogenomics Database

TAF11L4 is affected by gallic acid [PMID 34408198]; ivermectin [PMID 32959892].